Biosynthesis of vancomycin group antibiotics

ModelSEED model template for Gram-positive bacteria, version 7. Each reaction is followed by the functional roles that bring it into a model.

O2 + 3,5-Dihydroxyphenylacetyl-CoA => CoA + 2 H+ + 3,5-Dihydroxyphenylglyoxylate (rxn04473; conditional)
Pyridoxamine phosphate + 3,5-Dihydroxyphenylglyoxylate <=> Pyridoxal phosphate + 3,5-Dihydroxy-phenylglycine (rxn04483; conditional)
H+ + Pyridoxamine phosphate + dTDP 1-ester with (6R)-5,6-dihydro-4-hydroxy-6-methyl-5-oxo-2H-pyran <=> Pyridoxal phosphate + dTDP-3-amino-2,3,6-trideoxy-D-threo-hexopyranos-4-ulose (rxn04480; gapfilling)
S-Adenosyl-L-methionine + dTDP-3-amino-2,3,6-trideoxy-D-threo-hexopyranos-4-ulose <=> S-Adenosyl-homocysteine + H+ + dTDP-3-amino-2,3,6-trideoxy-C-methyl-D-erythro-hexopyranos-4-ulose (rxn04476; gapfilling)
dTDP-3-amino-2,3,6-trideoxy-C-methyl-D-erythro-hexopyranos-4-ulose <=> dTDP-L-4-oxovancosamine (rxn04477; gapfilling)
NADPH + H+ + dTDP-L-4-oxovancosamine <=> NADP + dTDP-L-epivancosamine (rxn04478; gapfilling)
L-Tyrosine + 4-Hydroxybenzoylformate <=> p-hydroxyphenylpyruvate + L-4-Hydroxyphenylglycine (rxn04475; conditional)
O2 + p-hydroxyphenylpyruvate => CO2 + (S)-4-Hydroxymandelate (rxn11674; conditional)
FMN + H+ + (S)-4-Hydroxymandelate <=> FMNH2 + 4-Hydroxybenzoylformate (rxn04482; conditional)